Kinetic measurements of one enzymatic reaction
Petroselinum crispum: phenylalanine ammonia-lyase (EC 4.3.1.24).
  forward direction; rate law Inhibition; recombinant; pH 8.8, 30 °C; Ki(beta-(2-pyrimidinyl)-alanine) 0.007 M, concentration(beta-(2-pyrimidinyl)-alanine) 5e-05 to 0.01 M

Reaction: beta-(2-pyrimidinyl)-alanine <-> Unknown + NH3 (SABIO-RK)